GIGYF2 (GRB10 interacting GYF protein 2)
Signalling relations curated in SPIKE. Organism: Homo sapiens.

Interacts with: EIF4A2 (IP) [PMID 17353931]; YWHAZ [PMID 15161933]; WBP11 (Y2H) [PMID 16120600]; CD2 [PMID 16120600]; AKNA [PMID 16120600]; RBM12 (Y2H) [PMID 16120600]; SNRPN (Y2H) [PMID 16120600]; SNRPC (Y2H) [PMID 16120600]; SNRPA [PMID 16120600]; SNRPB (Y2H) [PMID 16120600]; APC (Y2H) [PMID 20936779]